# cycloartenol synthase
EC 5.4.99.8
Class: Isomerases > Intramolecular transferases > Transferring other groups
Systematic name: (3S)-2,3-epoxy-2,3-dihydrosqualene mutase (cyclizing, cycloartenol-forming)
Also called: 2,3-epoxysqualene cycloartenol-cyclase; squalene-2,3-epoxide-cycloartenol cyclase; 2,3-epoxysqualene-cycloartenol cyclase; 2,3-oxidosqualene-cycloartenol cyclase; (S)-2,3-epoxysqualene mutase (cyclizing, cycloartenol-forming)

Reaction:
  (3S)-2,3-epoxy-2,3-dihydrosqualene = cycloartenol

Reactions in KEGG:
  (S)-2,3-Epoxysqualene <=> Cycloartenol (R03200)

Substrates:
  (3S)-2,3-epoxy-2,3-dihydrosqualene

Products:
  cycloartenol

Pathways:
  Steroid biosynthesis (map00100)
  Metabolic pathways (map01100)
  Biosynthesis of secondary metabolites (map01110)

Orthologs:
  cycloartenol synthase (CAS1, K01853): Arabidopsis CAS1

History:
  EC 5.4.99.8 created 1972

References:
  Rees HH et al. 2,3-oxidosqualene cycloartenol cyclase from Ochromonas malhamensis. Biochim Biophys Acta 176:892-4 (1969) PMID:5797101
